A KEGG ortholog group

## Reactions catalysed
  UDP-glucose + Amylose <=> UDP + Amylose (R00292)

## Pathways
  Starch and sucrose metabolism (map00500)
  Metabolic pathways (map01100)
  Biosynthesis of secondary metabolites (map01110)

## Modules
  Glycogen biosynthesis, glucose-1P => glycogen/starch (M00854)

## Functional classification
  KEGG Orthology (KO) > Brite Hierarchies > Protein families: metabolism > Glycosyltransferases
  Enzymes > 2. Transferases > 2.4  Glycosyltransferases > 2.4.1  Hexosyltransferases > 2.4.1.11  glycogen(starch) synthase
  Glycosyltransferases > Polysaccharide > Storage polysaccharide

The ortholog described above: glycogen synthase
KEGG ortholog K16150
EC: 2.4.1.11

## Genes in model organisms
  Mycobacterium tuberculosis H37Rv: Rv3032

## Cross-references
  COG: COG0438
  GO: 0004373
  CAZy: GT4

## References
  Chandra G et al. Unexpected and widespread connections between bacterial glycogen and trehalose metabolism. Microbiology 157:1565-72 (2011) doi:10.1099/mic.0.044263-0
